Tarp protein mediated signaling pathways implicated in chlamydial entry and development
Targeted Disruption of Chlamydia trachomatis Invasion by in Trans Expression of Dominant Negative Tarp Effectors. Christopher J. Parrett, et al. Front Cell Infect Microbiol. 2016;6:84. PMC4993794, F1

Schematic of Tarp protein mediated signaling pathways implicated in chlamydial entry and development. C. trachomatis Tarp harbors an N-terminal tyrosine rich repeat phosphorylation domain (Y, green box). Tyrosine residues are phosphorylated by members of the Src family kinases (SFKs) such as Src, Yes and Fyn and by other tyrosine kinases, Syk and Abl/Arg kinases. The actin nucleating activity of Tarp results from distinct G-actin binding (red box) and proline rich (blue box) oligomerization domains and from an Arp2/3-dependent pathway resulting from the recruitment and activation of host cell signaling proteins Vav2, Sos1, Eps8, Abi1, Rac1, and WAVE2. Tarp also harbors two F-actin binding domains (FAB 1 and 2: yellow and pink boxes) that are implicated in the formation of actin bundles. Phosphorylated Tarp can also associate with the host cell Src homology 2 domain containing protein 1 (SHC1) and the phosphoinositide 3-kinase (PI3K), which are implicated in altering the activation state of host signaling proteins to create a protective niche for the developing bacterium.

Automatic matches of the figure's words to Homo sapiens gene names (unchecked): TARP, SRC, SYK, SOS1, VAV2, EPS8, ABI1
